A KEGG ortholog group

## Pathways
  Nucleocytoplasmic transport (map03013)

## Functional classification
  KEGG Orthology (KO) > Brite Hierarchies > Protein families: genetic information processing > Messenger RNA biogenesis
  Messenger RNA biogenesis > Eukaryotic type > mRNA surveillance and transport factors > Transport factors > Nuclear pore complex

The ortholog described above: nucleoporin ASM4
KEGG ortholog K18717
Symbol: ASM4, NUP59

## Genes in model organisms
  Saccharomyces cerevisiae (budding yeast): ASM4

## Cross-references
  GO: 0005487 0017056
  TC: 1.I.1.1

## References
  Marelli M et al. Specific binding of the karyopherin Kap121p to a subunit of the nuclear pore complex containing Nup53p, Nup59p, and Nup170p. J Cell Biol 143:1813-30 (1998) PMID:9864357
